MNXR105563: Amino Acid-Polyamine-Organocation (APC)

Reaction: L-cysteine [side 1] + L-tryptophan [side 2] = L-cysteine [side 2] + L-tryptophan [side 1]
Mass and charge balanced. Transport between compartments.
Compounds:
- L-cysteine (MNXM738068; chebi:35235), C3H7NO2S, charge 0, SMILES [NH3+][C@@H](CS)C(=O)[O-]
- L-tryptophan (MNXM741553; chebi:57912), C11H12N2O2, charge 0, SMILES [NH3+][C@@H](CC1=CNC2=C1C=CC=C2)C(=O)[O-]
EC numbers: 2.A.3.8.1

The same reaction in each source database:
- BiGG r1610 (Amino Acid-Polyamine-Organocation (APC)): L-Tryptophan [cytosol] + L-Cysteine [extracellular] = L-Cysteine [cytosol] + L-Tryptophan [extracellular]
- VMH r1610: L-cysteine [cytosol] + L-tryptophan [extracellular] => L-cysteine [extracellular] + L-tryptophan [cytosol]
